CMP-3-deoxy-D-manno-octulosonate biosynthesis in Nitratidesulfovibrio vulgaris (strain ATCC 29579 / DSM 644 / CCUG 34227 / NCIMB 8303 / VKM B-1760 / Hildenborough) (Desulfovibrio vulgaris)

Class: Nucleotide-sugar biosynthesis

Sub-pathway: CMP-3-deoxy-D-manno-octulosonate from 3-deoxy-D-manno-octulosonate and CTP
Step 1 of 1: 3-deoxy-manno-octulosonate cytidylyltransferase, gene kdsB (DVU_3114), UniProt Q726J3, EC 2.7.7.38
  3-deoxy-alpha-D-manno-oct-2-ulosonate + CTP = CMP-3-deoxy-beta-D-manno-octulosonate + diphosphate [RHEA:23448]
  Location: Cytoplasm
  Function: Activates KDO (a required 8-carbon sugar) for incorporation into bacterial lipopolysaccharide in Gram-negative bacteria.
  Evidence for the pathway: by sequence model
